Silver
Mus musculus, Comparative Toxicogenomics Database, MeSH D012834

Silver results in decreased expression of mRNA:
- Aasdhppt, Abat, Abca1, Abcb10, Abcc8, Acod1, Acot1, Acta2, Actr10, Adam12, Adamts2, Adamts8, Adamts9, Adamtsl3, Adar, Adat3, Adgrl3, Agap2, Agrn, Aida, Ak4, Akap12, Akirin1, Aktip, Aldh1b1, Aldoc, Alkbh7, Angpt1, Ank2, Ankib1, Ankrd17, Ankrd39, Ap1g1, Ap1s2, Ap2a1, Ap5m1, Apex2, Aph1b, Apln, Apold1, Arfgef2, Arhgap5, Arhgef39, Arih1, Arl5b, Armc7, Arxes2, Asf1a, Aspm, Atad1, Atl3, Atp10d, Atp6ap2, Atp7a, Atp8b2, Atrn, Atxn7, Aven, Azi2, Bace1, Bace2, Bag5, Baz1a, Baz2b, Bbs9, Bcar3, Bcl2, Bcl9l, Bdh2, Bdkrb1, Bend7, Bhlhe22, Bhlhe40, Bicc1, Birc5, Bivm, Bmal1, Bmf, Bnc2, Bora, Btbd7, Btg1, Bzw2, C1ql3, C5ar2, Cacna1c, Cacna2d1, Calhm2, Calu, Cap2, Capza1, Castor2, Cav2, Cbfa2t3, Cbl, Cblb, Cbr2, Ccdc186, Ccl7, Ccn4, Ccne1, Ccne2, Ccnf, Ccng2, Cd24a, Cd3e, Cd47, Cdh1, Cdh13, Cdh22, Cdkl5, Cdkn1b, Cdkn2aip, Cdkn2d, Cdkn3, Cdon, Cebpg, Celf2, Cemip, Cenpe, Cenpf, Ces5a, Cetn2, Cfap210, Cflar, Chac2, Chi3l1, Chm, Chmp1b, Chodl, Chpt1, Chrdl1, Ciao1, Cit, Ckap2, Cldn34c1, Cmbl, Cmpk2, Cnn2, Cnot1, Cnot11, Cnot6l, Cnr1, Cntrl, Col12a1, Col4a5, Cpeb2, Cpsf2, Cradd, Crbn (PMID 27131904)
- Creb5, Crip2, Cthrc1, Ctns, Ctsa, Ctsb, Ctsc, Cyp39a1, Cyp51, Dab2, Dag1, Daxx, Ddit3, Ddx49, Ddx6, Ddx60, Depdc1a, Dffa, Dhdh, Dhrs3, Dhx58, Dixdc1, Dkk1, Dleu2, Dnaja2, Dnajb14, Dnajc19, Dnajc21, Doc2a, Dot1l, Dpcd, Dph3, Dpm1, Dpyd, Dpysl5, Dtwd1, Dtx3l, Dusp16, Dusp2, Dusp3, Dusp8, Dynll1, E2f5, E2f8, Ecscr, Eef1d, Eeig2, Efna5, Eid1, Eif2ak2, Eif4a2, Eif4ebp2, Elf1, Elk3, Elk4, Elovl4, Enah, Endog, Enpp1, Enpp4, Entrep1, Eogt, Epas1, Epb41l5, Epha3, Ephb6, Epsti1, Etl4, Etnk1, Etv2, Evi2b, Evl, Extl1, Eya1, Eya4, Fam117b, Fam120c, Fam161b, Fam20c, Sack1d, Fat4, Fbln5, Fbxl7, Fbxo33, Fbxw17, Fcgr1, Fhod3, Fibin, Firre, Fktn, Flrt2, Flt1, Fmnl2, Fmod, Fndc4, Fnta, Foxd1, Foxf1, Foxn3, Foxp1, Frat2, Frmd4a, Fstl3, Fuom, Fyttd1, Fzd5, Gabrr1, Gamt, Gan, Garem2, Gas2l3, Gatad2a, Gatad2b, Gca, Gcat, Gch1, Gdpd2, Ggcx, Glod4, Gmeb1, Gpm6b, Gpr173, Gpr85, Gria2, Gse1, Gtf2ird1, Gucy2e, Gxylt2, H13, H2ac23, H2ac25, H2bc21, H2bc4, H2-T24, H3c15, H4c9, Hacd4, Has2, Hck, Hdac9, Heca, Helz2, Herc6, Hexb, Hexim1, Hipk2, Hivep2, Hk2, Hnrnpa0, Hoxa7 (PMID 27131904)
- Hoxb8, Hs3st2, Hsd17b7, Hspa4, Hyls1, Id4, Ifi203, Ifi204, Ifi27l2a, Ifi35, Ifit2, Ifitm3, Ifng, Ifngr2, Igf1, Igfals, Igfbp2, Igfbp3, Igfbp5, Igfbp7, Il11, Il17rd, Il18, Il1rap, Il20rb, Il31ra, Inhba, Inpp1, Insm1, Ipo7, Iqgap2, Irgm1, Irgm2, Irx5, Isg15, Isl1, Itga1, Itga11, Itgav, Itgb1, Itprid2, Jade1, Jam2, Jarid2, Kcnj12, Kcnn2, Kdm7a, Kdsr, Kif18a, Kif26b, Kif2c, Kif5c, Kitl, Klf15, Klhl29, Knl1, Krt20, Krtap6-2, Lamc2, Lats1, Lgals8, Lgals9, Lhx1, Lig3, Lipg, Lix1l, Lmcd1, Lmln, Lmnb1, Lmo2, Lox, Lpar1, Lpar4, Lratd2, Lrp1b, Lrrc17, Lrrc28, Lrrc40, Lrrcc1, Lrrn4, Lsm14b, Lss, Ltb, Lurap1l, Ly6e, Ly6i, Lypd1, Lypd6, Lysmd3, Mafb, Man1a2, Man1b1, Map2k2, Map3k1, Marcks, Marcksl1, Matr3, Mbnl2, Mboat2, Mbtps2, Mcam, Mcmbp, Mdh1, Med13, Med13l, Med14, Med9, Mef2c, Megf10, Meig1, Mest, Metrnl, Mex3b, Slc33a2, Mgat2, Miip, Milr1, Mir142, Mitd1, Mki67, Mkks, Mkx, Mlh3, Mllt3, Mmp13, Mmp16, Mn1, Mob1b, Mospd1, Mov10, Mpg, Mplkip, Mrtfb, Ms4a6c, Msra, Mthfr, Mtus2, Mx1, Mx2, Mxd1, Mxd3, Mxd4, Mxra7, Myb, Mybl1, Mycl, Mycn, Myrip, Myt1l, Mzt1 (PMID 27131904)
- Nbl1, Ncoa3, Ncoa7, Ndp, Ndufv2, Nectin3, Nek3, Neurl1b, Nfatc4, Nfxl1, Nlrc5, Nme3, Npas3, Npas4, Nr2f1, Nr2f2, Nrep, Nrip1, Nsdhl, Nsmce2, Nsun5, Ntn1, Nuak1, Nusap1, Nxt2, Oas1b, Oas1c, Oas2, Oasl1, Oasl2, Odf2l, Ogfr, Ogn, Omd, Optc, Or11g2, Or51af1, Orc1, Orc4, Osr1, P2ry6, Pantr1, Paqr4, Pard6a, Parg, Parp12, Parp14, Parp9, Pate3, Pax6, Pcdh10, Pcdh12, Pcdh7, Pcnx1, Pdcl, Pde1a, Pde2a, Pde4b, Pdf, Pdgfb, Pdgfd, Pdgfra, Pdgfrl, Pdhx, Pdia6, Pdlim3, Pdp1, Pdpk1, Pdpr, Pdzrn3, Pea15b-ps, Peg13, Pepd, Pggt1b, Phf19, Pianp, Pias2, Pid1, Piezo2, Pif1, Pigo, Pik3c2a, Pik3r1, Pikfyve, Pja2, Plekha3, Plin4, Plk1, Plppr5, Pls1, Pltp, Plxnd1, Pmepa1, Pml, Pnp, Polr2c, Polr2m, Popdc2, Postn, Ppm1l, Ppp1r1a, Ppp4r2, Ppp4r3a, Pramel12, Prcp, Prdm8, Prelp, Prex2, Prnd, Prr3, Prrt4, Prss23, Prss43, Prss46, Psd3, Psen1, Psen2, Psmb10, Psmb9, Psme1, Ptbp2, Ptchd4, Ptn, Ptp4a1, Ptprr, Pttg1, Pwwp3b, Pyy, Qrich1, Rab15, Rab32, Rab3c, Rabepk, Rad23a, Rag1, Rarres1, Rasa4, Rasl11b, Rbbp4, Rbm24, Rbms1, Rbms3, Rbpms, Rcan2, Rdh10, Rdm1, Rdx, Relt, Rftn2, Rgl1 (PMID 27131904)
- Rgma, Rhou, Rigi, Rilpl1, Rimkla, Ripor2, Rnaseh2c, Rnf111, Rnf114, Rnf125, Rnf13, Rnf146, Rnf157, Rnf2, Rnf213, Rnf216, Rnf41, Rnu12, Rp2, Rpl14, Rpl5, Rps29, Rps6ka5, Rraga, Rragd, Rs5-8s1, Rsad2, Rwdd2a, S100a1, S1pr1, Samd9l, Samhd1, Sap18, Scfd1, Scml4, Scn3a, Sdcbp, Sec23ip, Selenoh, Selenon, Selenop, Selenot, Selenow, Sema3f, Sema5b, Septin6, Serinc5, Serp2, Serpina3g, Serpinb1a, Serpinb8, Serpini1, Sertad3, Setbp1, Sfrp1, Sfrp4, Sgo2a, Sgsh, Sgtb, Sh3glb1, Sh3kbp1, Shisa2, Shisa5, Shox2, Skida1, Skil, Slc13a5, Slc16a12, Slc18a2, Slc25a18, Slc25a21, Slc38a6, Slc44a1, Slc6a15, Slc7a2, Slc7a6, Slc9b2, Slco5a1, Slfn2, Slfn4, Slit2, Slx4ip, Smad7, Snap91, Soat1, Socs1, Socs4, Socs5, Socs6, Sorbs2, Sos1, Sox2, Sox2ot, Sox4, Sox8, Sox9, Sp3, Spag5, Spin1, Spopl, Sppl2a, Sppl3, Spry1, Spry2, Sptbn1, Srsf1, Ssbp2, St18, St6gal1, St6galnac4, Stac, Stard4, Stard8, Stat2, Stk17b, Stk38l, Stxbp1, Syn2, Syngr3, Sytl5, Syvn1, Taf1c, Tagln, Tanc2, Tap1, Tbl1xr1, Tceanc, Tcf12, Tcf7l2, Tcn2, Tcof1, Tcp11l2, Tdrd7, Tenm3, Tenm4, Tent5a, Tfpi, Tgfb2, Thap1, Thbs1, Thbs2, Themis2, Thsd7a, Timp3, Tle1, Tle4, Tll1, Tlr3, Tm4sf1, Tm7sf2 (PMID 27131904)
- Tmeff1, Slc38a12, Tmem106a, Tmem144, Tmem151b, Tmem219, Tmem65, Tmem86a, Tmod1, Tmod3, Tnc, Tnfaip8l1, Tor1aip1, Tor3a, Tpbg, Tpd52l2, Trabd2b, Trafd1, Treml1, Treml2, Trex1, Trib2, Trim21, Trim23, Trim33, Trim34a, Trim56, Trio, Trmt10a, Trpc1, Trps1, Tsc22d2, Tsg101, Tshz1, Tstd2, Tubd1, Tulp3, Tyw1, Uba7, Ube2l6, Ube2v2, Ubxn8, Ufm1, Unc13b, Unc5a, Unc93b1, Uqcc3, Urgcp, Usf1, Usp31, Usp38, Usp46, Usp51, Vcf2, Vezt, Vgll4, Vip, Vps26b, Wac, Wdfy3, Wdr12, Wdr44, Whrn, Wipf1, Wnt5b, Wscd2, Xaf1, Xist, Xrn1, Xxylt1, Yae1d1, Yes1, Yipf5, Ythdc2, Yy1, Zbed3, Zbtb1, Zbtb12, Zbtb21, Zc3hav1, Zeb2, Zeb2os, Zfhx4, Zbtb35, Zfp160, Zfp26, Zfp267, Zfp318, Zfp445, Zfp467, Zfp521, Zfp68, Zfp715, Zfp800, Zfp809, Zfp871, Zfpm2, Zic2, Zmiz1, Zmynd19, Znfx1, Zpr1, Zswim6 (PMID 27131904)
- Actb, Cygb, Duox1, Ehd2, Epx, Gab1, Gpx2, Idh1, Ift172, Kif9, Mb, Mpo, Mss51, Nox4, Noxo1, Ppp1r15b, Prdx6b, Ptgs2, Serpinb1b, Sod3, Txnrd2 (PMID 19429238)
- Cat, Gpx1, Sod1, Vim (PMID 29665414)
- Ercc2, Prdx5, Recql4, Xpa (PMID 22576574)

Silver results in increased expression of mRNA:
- A4gnt, Abcb6, Abcc1, Abcc4, Abhd4, Ackr1, Acsbg1, Acy3, Adck2, Adcy4, Adh7, Adss1, Aebp1, Afp, Ago3, Ak1, Akap17b, Akap3, Akip1, Akr1b7, Alcam, Aldh1a1, Aldh2, Aldh3a1, Alox5ap, Amacr, Amdhd1, Amigo2, Amotl1, Ampd3, Angpt4, Angptl6, Ano8, Anxa4, Aox1, Aox3, App, Aqp1, Aqp12, Aqp2, Aqp5, Areg, Arf4, Arhgap45, Arhgap9, Arhgdib, Arid1b, Arl11, Arrdc4, Asap3, Ascl4, Atf7ip, Atg4d, Atp10b, Avil, Avpi1, Axl, Barx1, Bcas1, Bckdha, Bco2, Bhlha9, Blnk, Blvrb, Bmp2, Bmp4, Bsg, Btc, Cacna1b, Cacng6, Cacng7, Cadm4, Calm4, Calr3, Capg, Ca6, Carns1, Casp1, Casq2, Catip, Cavin2, Ccdc163, Ccdc88c, Ccdc92, Ccrl2, Cd14, Cd2bp2, Cd300lb, Cd68, Cd74, Cd79a, Cda, Cdh3, Cdkn1a, Cebpb, Cel, Cep70, Ces1g, Ces2e, Cfap100, Chad, Chrm3, Chrm5, Chrna6, Chst13, Cib3, Cimap1d, Cited1, Cited2, Clcf1, Clcn5, Cldn15, Clec3a, Clec3b, Clec4e, Clhc1, Clps, Clstn3, Clu, Cmbl, Cmtm8, Cnfn, Cntd1, Col16a1, Col18a1, Col26a1, Col5a3, Col7a1, Crct1, Creb3l2, Creld2, Cry2, Csn2, Csrnp1, Cst6, Ctnnd1, Cxcl1, Cyp2f2, Cyp2s1, Cyp4a31, Ddx39a, Dedd2, Deptor, Derl1, Dgkg, Dhx34, Dlk2, Dlx3, Dmc1, Dnai2 (PMID 27131904)
- Dnajc2, Dnmbp, Dph6, Dppa4, Drc3, Drc7, Dtx4, Dusp4, Egfem1, Egr2, Eif4a2, Ell3, Elmo2, Elmod2, Eln, Emb, Enkur, Ephx1, Eps8, Ero1a, Esd, Etv4, Exoc3l, Exoc8, Exog, Fam133b, Fam178b, Fam53b, Sack1c, Fastk, Fbxl20, Fbxo2, Fbxo6, Fcgr3, Fgd3, Fgf15, Fgl1, Fhip1b, Fignl2, Fos, Fosb, Fosl1, Foxf1, Fscn1, Furin, G6pdx, Gabarapl1, Gabrg2, Gabrg3, Gabrr1, Gadd45a, Garin1a, Garin1b, Garin2, Gata6, Gbe1, Gclc, Gclm, Gcnt3, Gcnt4, Gdf15, Gfra1, Gimap6, Gip, Gipr, Gjb4, Gli2, Glipr1, Glis3, Gnb3, Gpr141, Gpr173, Gpr50, Gprc5a, Gsg1l2, Gsr, Gsta3, Gsta4, Gstm1, Gstm2, Gstm6, Gstm7, Gsto2, Gstp1, Gzmm, H2bc6, H2-M3, Haao, Hadha, Heph, Hes7, Hexim2, Hfe, Hhat, Hk1, Hmox1, Hmx1, Hrct1, Hrh3, Hsd17b14, Hspa1a, Hspa1b, Hsph1, Ibtk, Ier2, Ifi27, Ift172, Igdcc3, Ighmbp2, Il15, Il1b, Il1rl1, Il23a, Il27, Il34, Il4ra, Inka1, Inmt, Ints8, Ipo7, Iqsec3, Irag1, Irf1, Irs3, Itgae, Itpripl2, Jdp2, Jsrp1, Junb, Kank1, Kansl2, Kctd1, Kctd18, Klc2, Klhl21, Ksr1, Lacc1, Layn, Lce1l, Lcn6, Lcp1, Lgi4, Lgr6, Lhx4, Liph, Lmntd2, Lonp1, Lonrf2, Loxl3, Lpin3 (PMID 27131904)
- Lpxn, Lrch4, Lrrc36, Lrrc51, Lrrk1, Lsp1, Ltf, Luc7l2, Ly6g6c, Ly9, Lypd2, Lypd5, Lyrm4, M1ap, Madd, Mag, Mageb18, Malat1, Maob, Map4k1, Mapk8ip3, Mat2a, Mbl1, Mc3r, Mef2b, Mef2d, Mgme1, Mgst1, Mir139, Mir17hg, Mir211, Mir484, Mir695, Mir92b, Mkrn3, Mob3c, Mocos, Mospd3, Mpp1, Mpped2, Mrgpra3, Mrpl14, Msh6, Msln, Mst1, Msx1, Mt1, Mt3, Mtbp, Mtss2, Mttp, Myof, Myom3, Nanos2, Napsa, Nat8l, Nat9, Nccrp1, Neat1, Nebl, Nepn, Nes, Neu2, Neurog3, Nfatc1, Nfkbiz, Niban1, Nkain4, Nlrp1a, Nme4, Nppb, Npr2, Nr4a1, Nrgn, Nrip3, Nrxn2, Nup88, Nxph4, Obox3, Ocm, Opn1mw, Or10b1, Or2g1, Or2l5, Or2v2, Or2w1, Or4c123, Or51d1, Or52e4, Or52k2, Or5g9, Or6c201, Or6c33, Or6d14, Osgin1, Osm, P2rx3, P2rx7, P2ry13, P2ry14, Paqr6, Parm1, Parvg, Patl2, Pbp2, Pctp, Pde4a, Pde7b, Pdk4, Pdzd11, Pear1, Per3, Pfn2, Pgd, Pgr, Phyhd1, Pkd2l1, Pklr, Pknox2, Pla2g2e, Pla2g4c, Plau, Plaur, Plcxd2, Plpbp, Plxna2, Pnliprp2, Pnma3, Pnpla5, Pnpla7, Polk, Polr3g, Pou2af1, Pou3f1, Ppp1r15a, Ppp1r2-ps9, Ppp1r3f, Pramel32, Prelid3a, Prickle1, Prss33, Prss36, Prss46, Prss50, Prss52, Prss56, Psors1c2, Pstpip2, Ptger1, Ptgs2 (PMID 27131904)
- Pthlh, Ptpn14, Ptpn6, Ptpre, Pudp, Qpct, Rab29, Rab9b, Rabgef1, Rad50, Radil, Rarb, Rarres2, Rasa4, Rasgrf1, Rasgrp3, Rassf6, Rbks, Rbp4, Rcsd1, Rdh5, Recql4, Reep2, Rfx6, Rgs2, Rheb, Rhox5, Ribc1, Rida, Rn45s, Rnase1, Rnd1, Rnf32, Rnft2, Rnu2-10, Rpap3, Rpl6l, Rps15a, Rs1, Rundc3a, Rxra, S100a2, S100a3, Saa3, Safb2, Scamp5, Scarna17, Scd2, Scmh1, Scnn1a, Scnn1b, Scrg1, Sebox, Sectm1b, Sema4g, Semg1, Serpina6, Serpina7, Serpinb9b, Sfn, Sfrp1, Sft2d2, Sfxn2, Shc3, Shh, Shroom3, Shtn1, Siglec1, Siglecg, Skap1, Slc12a8, Slc14a2, Slc17a7, Slc22a23, Slc22a4, Slc23a3, Slc24a4, Slc25a31, Slc25a45, Slc30a1, Slc35h1, Slc35d2, Slc35g1, Slc35g3, Slc38a6, Slc39a4, Slc48a1, Slc52a3, Slc7a11, Slc7a8, Slc8a2, Slitrk5, Smgc, Smox, Smu1, Smyd4, Snca, Sncg, Snhg20, Snora21, Snora3, Snora31, Snora41, Snora69, Snord16a, Snord22, Snord32a, Snord33, Snord34, Snord35a, Snord83b, Snord95, Soat2, Sord, Xdh, Sp140, Spaca3, Spata45, Spats1, Spn, Spred2, Spry4, Spryd3, Sqor, Sqstm1, Srrm2, Srsf4, Srxn1, St8sia2, Sting1, Stpg3, Stx3, Sult5a1, Svs3b, Syn1, Syne1, Syne3, Syne4, Sypl2, Syt3, Tac2, Taf1d, Tas2r107, Tas2r116, Tbc1d20, Tbc1d2b, Tbx10, Tbx5, Tbxa2r, Tcf7l1, Tead2 (PMID 27131904)
- Tex19.2, Tfec, Tg, Them6, Themis3, Tmc4, Tmc6, Tmem114, Tmem120b, Tmem167, Tmem191, Tmem205, Tmem255b, Tmem270, Tmem38a, Tmem52b, Tmem53, Tmem74bos, Tmem80, Tmem86b, Tnfaip2, Tnfrsf10b, Tnip1, Cnot12, Tnnc1, Tnni3k, Tnr, Tns2, Tns3, Tox2, Tpsab1, Trim16, Trim46, Trpm6, Ttyh1, Tuba4a, Ubxn11, Uchl1, Uhrf2, Urb2, Ush1c, Usp14, Usp16, Uts2r, Uxt, Vmn2r55, Vsig10l, Vsir, Vwce, Wasf3, Wdr20rt, Wdr4, Wfikkn1, Zcwpw1, Zfand2a, Zfp280c, Zfp36, Zfp382, Zfp458, Zfp575, Zfp607a, Zfp804a, Zfp850, Zfp955a, Zfp983, Zglp1, Zmat4, Zp1, Zwint (PMID 27131904)
- Aass, Aqr, Dnm2, Ercc6, Fmo2, Gpx3, Gstk1, Gusb, Il22, Ngb, Nox1, Nqo1, Nxn, Park7, Sod2, Txnip, Txnrd3, Vim (PMID 19429238)
- Cat, Ncf2, Ppp1r15b, Prdx6, Prdx6b, Sod1, Txnrd1 (PMID 22576574)
- Mmp11, Mmp19, Mmp3, Tnf (PMID 19969064)
- Trp53 (PMID 29665414)

Silver affects the expression of mRNA:
- Abt1, Acsf2, Adam8, Adcy3, Adgrd1, Ago2, Ago3, Aimp2, Angptl4, Arg1, Arhgap4, Arid4b, Atp13a4, Atp5mc1, Bcor, Braf, Bst2, Camk1g, Ccl5, Cdkn2c, Cdyl2, Cenpl, Cfap46, Chd2, Col11a1, Crnde, Cxcl14, Cyp2c29, Cyp46a1, Dclre1c, Defb50, Dusp10, Dusp23, Emd, Enoph1, Fbxo30, Fev, Fosl2, Fras1, Gbp2, Gbp3, Gbp7, Gls, Gp1ba, Gpr108, Hilpda, Hjurp, Hnrnpd, Idi1, Ifi47, Ifit1, Ifit3b, Igtp, Ikbkg, Il17f, Il1r2, Il7r, Irf7, Isg20, Klhl6, Krt7, Lat, Lcorl, Lgals3bp, Lhx9, Lrrc38, Lrrn4cl, Lsm1, Majin, Mcu, Saxo6, Mindy4, Mrps10, Mustn1, Nadk2, Neto2, Npsr1, Nr4a2, Oas1f, Or52h1, Or6b6, Parp10, Pbx2, Pcnx4, Pcp4l1, Pde1c, Pgap1, Phf11d, Pianp, Prom1, Pspc1, Ifi209, Rbm7, Rhoj, Rn7sk, Rtp4, Sag, Sh2d6, Snord35b, Strbp, Syt17, Timm9, Tmem25, Tmem61, Tpm1, Trim12a, Ttpa, Ubxn2a, Usp18, Ust, Vmn1r235, Vps33a, Wwc1, Zfp397, Zfp933 (PMID 27131904)
- Atr, Ccs, Ercc2, Gsr, Prdx6, Prnp, Srxn1 (PMID 19429238)

Silver results in increased expression of protein:
- Il6, Tnf (PMID 22820426)
- App (PMID 27131904)
- Lamp2 (PMID 25458489)
- Trp53 (PMID 29665414)

Silver results in decreased expression of protein:
- Bcl2, Vim (PMID 29665414)

Silver analog results in increased expression of mRNA:
- Cyp11a1, Hsd3b1 (PMID 24447867)

Silver results in increased secretion of protein:
- Spp1 (PMID 25458489)
- Tnf (PMID 19969064)

Silver results in increased expression of protein modified form:
- App (PMID 27131904)

Silver affects the localization of protein:
- Atp7a (PMID 16317117)

Silver analog results in increased activity of protein:
- Casp3 (PMID 19269301)

Silver analog results in increased expression of protein:
- Il1b (PMID 25527144)

Silver results in increased mutagenesis of gene:
- Tk1 (PMID 22576574)

Interactions in context:
- Silver binds to and affects the folding of CP protein (PMID 20965708)
- Silver inhibits the reaction [GDNF protein results in increased activity of FYN protein] (PMID 20488942)
- SCARB1 protein results in increased uptake of and results in increased susceptibility to Silver (PMID 25458489)

Effects on cell and tissue processes:
- Silver analog results in increased apoptotic process, in Germ Cells (PMID 24447867)
- Silver analog results in increased apoptotic process, in Skull, Cell Line (PMID 24462830)
- Silver results in increased apoptotic process, in Testis, Sertoli Cells, Cells, Cultured (PMID 29665414)
- Silver results in decreased cell growth, in Testis, Sertoli Cells, Cells, Cultured (PMID 29665414)
- Silver analog affects cell population proliferation, in Macrophages, Cell Line (PMID 25527144)
- Silver results in increased cellular response to DNA damage stimulus, in Testis, Sertoli Cells, Cells, Cultured (PMID 29665414)
- [[Silver Compounds co-treated with Povidone] results in increased uptake of Silver] which results in increased cellular response to silver ion, in Hippocampus (PMID 35697184)
- [Silver Nitrate results in increased uptake of Silver] which results in increased cellular response to silver ion, in Hippocampus (PMID 35697184)
- Silver analog affects neutrophil migration, in Pulmonary Alveoli (PMID 25527144)
- [Silver co-treated with Etoposide] results in increased positive regulation of apoptotic process, in Osteocytes, Cell Line, Transformed (PMID 19760634)
- Silver results in increased positive regulation of apoptotic process, in Fibroblasts, Cell Line (PMID 26115599)
- Dexamethasone promotes the reaction [Silver results in increased positive regulation of cell death], in Osteocytes, Cell Line, Transformed (PMID 19760634)
- Etoposide promotes the reaction [Silver results in increased positive regulation of cell death], in Osteocytes, Cell Line, Transformed (PMID 19760634)
- Silver promotes the reaction [Dexamethasone results in increased positive regulation of cell death], in Osteocytes, Cell Line, Transformed (PMID 19760634)
- Silver promotes the reaction [Etoposide results in increased positive regulation of cell death], in Osteocytes, Cell Line, Transformed (PMID 19760634)
- Silver results in increased positive regulation of cell death, in Osteocytes, Cell Line, Transformed (PMID 19760634)
- Imatinib Mesylate inhibits the reaction [Silver results in increased positive regulation of mast cell degranulation], in Bone Marrow, Mast Cells, Cells, Cultured (PMID 25458489)
- Silver results in increased positive regulation of mast cell degranulation, in Bone Marrow, Mast Cells, Cells, Cultured (PMID 25458489)
- Silver results in increased positive regulation of necrotic cell death, in Fibroblasts, Cell Line (PMID 26115599)
- Silver affects response to oxidative stress, in Lymphoid Tissue, Cell Line, Tumor (PMID 22576574)
- Silver results in increased superoxide anion generation, in Testis, Sertoli Cells, Cells, Cultured (PMID 29665414)
